Pathway figure: Functional Genome-wide Screen Identifies Pathways Restricting Central Nervous System Axonal Regeneration
Paper: Functional Genome-wide Screen Identifies Pathways Restricting Central Nervous System Axonal Regeneration. Yuichi Sekine, et al. Cell Rep. ;23(2):415-428. PMC5937716, F3
Possible Homo sapiens genes, matched automatically to the figure's text: ARSB, MECR, CALY, TAP1, CS, GABARAP, AP1S1, CAT, SORT1, TRPA1, SOST, NAT2, LEP, TEP1, CHIA, INA, STAR, LEPR, SAG, RAN

Caption: (A) The list of regeneration genes from and with Z scores > 2.0 was assessed for Gene Ontology (GO) pathway enrichment using BINGO software (; ). Those pathways significantly enriched (Bonferroni-corrected family-wise error rate [FWER] p < 0.01) are shown with colored circles of greater intensity for greater significance. The size of each circle reflects the number of genes in that category.(B) The list of regeneration genes from and with Z scores > 2.0 that are in the “transport” GO function group was analyzed using GeneMania software () for interactions. Each red circle is regeneration gene, each gray diamond is a protein domain, and each gray circle is predicted regeneration gene on the basis of sequence homology. Protein-protein interactions, co-localization, and co-expression are shown by connecting lines. The “transport” pathways includes multiple Rab proteins. Statistical significance for enrichment of this process by genome-wide false discovery rate (FDR) was calculated using the STRING database ().(C) Similar analysis as in (B) but for the “receptor binding” GO process.(D) Similar analysis as in (B) but for the “cytokine” plus “Jak-Stat signaling” KEGG pathways.
